A mathematical model


Rules and equations
- d(m_i_Na_s_m_gate)/dt = (m_infinity_i_Na_s_m_gate - m_i_Na_s_m_gate) / tau_m_i_Na_s_m_gate
- d(h_i_Na_s_h_gate)/dt = (h_infinity_i_Na_s_h_gate - h_i_Na_s_h_gate) / tau_h_i_Na_s_h_gate
- d(m_i_Na_t_m_gate)/dt = (m_infinity_i_Na_t_m_gate - m_i_Na_t_m_gate) / tau_m_i_Na_t_m_gate
- d(h_i_Na_t_h_gate)/dt = (h_infinity_i_Na_t_h_gate - h_i_Na_t_h_gate) / tau_h_i_Na_t_h_gate
- d(Cst)/dt = betas * C1 + omega_i_CaL_s * Ccast - (4 * alfas + gama_i_CaL_s) * Cst
- d(C1)/dt = 4 * alfas * Cst + 2 * betas * C2 + omega_i_CaL_s / b_i_CaL_s * Cca1 - (betas + 3 * alfas + gama_i_CaL_s * a_i_CaL_s) * C1
- d(C2)/dt = 3 * alfas * C1 + 3 * betas * C3 + omega_i_CaL_s / b_i_CaL_s^2 * Cca2 - (2 * betas + 2 * alfas + gama_i_CaL_s * a_i_CaL_s^2) * C2
- d(C3)/dt = 2 * alfas * C2 + 4 * betas * C4 + omega_i_CaL_s / b_i_CaL_s^3 * Cca3 - (3 * betas + alfas + gama_i_CaL_s * a_i_CaL_s^3) * C3
- d(C4)/dt = alfas * C3 + g_i_CaL_s * Co + omega_i_CaL_s / b_i_CaL_s^4 * Cca4 - (4 * betas + f_i_CaL_s + gama_i_CaL_s * a_i_CaL_s^4) * C4
- d(Co)/dt = f_i_CaL_s * C4 - g_i_CaL_s * Co
- d(Ccast)/dt = beta2s * Cca1 + gama_i_CaL_s * Cst - (4 * alfa2s + omega_i_CaL_s) * Ccast
- d(Cca1)/dt = 4 * alfa2s * Ccast + 2 * beta2s * Cca2 + gama_i_CaL_s * a_i_CaL_s * C1 - (beta2s + 3 * alfa2s + omega_i_CaL_s / b_i_CaL_s) * Cca1
- d(Cca2)/dt = 3 * alfa2s * Cca1 + 3 * beta2s * Cca3 + gama_i_CaL_s * a_i_CaL_s^2 * C2 - (2 * beta2s + 2 * alfa2s + omega_i_CaL_s / b_i_CaL_s^2) * Cca2
- d(Cca3)/dt = 2 * alfa2s * Cca2 + 4 * beta2s * Cca4 + gama_i_CaL_s * a_i_CaL_s^3 * C3 - (3 * beta2s + alfa2s + omega_i_CaL_s / b_i_CaL_s^3) * Cca3
- d(Cca4)/dt = alfa2s * Cca3 + g2_i_CaL_s * Ccao + gama_i_CaL_s * a_i_CaL_s^4 * C4 - (4 * beta2s + f2_i_CaL_s + omega_i_CaL_s / b_i_CaL_s^4) * Cca4
- d(Ccao)/dt = f2_i_CaL_s * Cca4 - g2_i_CaL_s * Ccao
- d(y_i_CaL_s_y_gate)/dt = (y_infinity_i_CaL_s_y_gate - y_i_CaL_s_y_gate) / tau_y_i_CaL_s_y_gate
- d(TCst)/dt = betat * TC1 + omega_i_CaL_t * TCcast - (4 * alfat + gama_i_CaL_t) * TCst
- d(TC1)/dt = 4 * alfat * TCst + 2 * betat * TC2 + omega_i_CaL_t / b_i_CaL_t * TCca1 - (betat + 3 * alfat + gama_i_CaL_t * a_i_CaL_t) * TC1
- d(TC2)/dt = 3 * alfat * TC1 + 3 * betat * TC3 + omega_i_CaL_t / b_i_CaL_t^2 * TCca2 - (2 * betat + 2 * alfat + gama_i_CaL_t * a_i_CaL_t^2) * TC2
- d(TC3)/dt = 2 * alfat * TC2 + 4 * betat * TC4 + omega_i_CaL_t / b_i_CaL_t^3 * TCca3 - (3 * betat + alfat + gama_i_CaL_t * a_i_CaL_t^3) * TC3
- d(TC4)/dt = alfat * TC3 + g_i_CaL_t * TCo + omega_i_CaL_t / b_i_CaL_t^4 * TCca4 - (4 * betat + f_i_CaL_t + gama_i_CaL_t * a_i_CaL_t^4) * TC4
- d(TCo)/dt = f_i_CaL_t * TC4 - g_i_CaL_t * TCo
- d(TCcast)/dt = beta2t * TCca1 + gama_i_CaL_t * TCst - (4 * alfa2t + omega_i_CaL_t) * TCcast
- d(TCca1)/dt = 4 * alfa2t * TCcast + 2 * beta2t * TCca2 + gama_i_CaL_t * a_i_CaL_t * TC1 - (beta2t + 3 * alfa2t + omega_i_CaL_t / b_i_CaL_t) * TCca1
- d(TCca2)/dt = 3 * alfa2t * TCca1 + 3 * beta2t * TCca3 + gama_i_CaL_t * a_i_CaL_t^2 * TC2 - (2 * beta2t + 2 * alfa2t + omega_i_CaL_t / b_i_CaL_t^2) * TCca2
- d(TCca3)/dt = 2 * alfa2t * TCca2 + 4 * beta2t * TCca4 + gama_i_CaL_t * a_i_CaL_t^3 * TC3 - (3 * beta2t + alfa2t + omega_i_CaL_t / b_i_CaL_t^3) * TCca3
- d(TCca4)/dt = alfa2t * TCca3 + g2_i_CaL_t * TCcao + gama_i_CaL_t * a_i_CaL_t^4 * TC4 - (4 * beta2t + f2_i_CaL_t + omega_i_CaL_t / b_i_CaL_t^4) * TCca4
- d(TCcao)/dt = f2_i_CaL_t * TCca4 - g2_i_CaL_t * TCcao
- d(y_i_CaL_t_y_gate)/dt = (y_infinity_i_CaL_t_y_gate - y_i_CaL_t_y_gate) / tau_y_i_CaL_t_y_gate
- d(xr_i_Kr_s_xr_gate)/dt = (xr_infinity_i_Kr_s_xr_gate - xr_i_Kr_s_xr_gate) / tau_xr_i_Kr_s_xr_gate
- d(xr_i_Kr_t_xr_gate)/dt = (xr_infinity_i_Kr_t_xr_gate - xr_i_Kr_t_xr_gate) / tau_xr_i_Kr_t_xr_gate
- d(xs_i_Ks_s_xs_gate)/dt = (xs_infinity_i_Ks_s_xs_gate - xs_i_Ks_s_xs_gate) / tau_xs_i_Ks_s_xs_gate
- d(xs_i_Ks_t_xs_gate)/dt = (xs_infinity_i_Ks_t_xs_gate - xs_i_Ks_t_xs_gate) / tau_xs_i_Ks_t_xs_gate
- d(r2_i_Kto_s_r2_gate)/dt = (r2_infinity_i_Kto_s_r2_gate - r2_i_Kto_s_r2_gate) / tau_r2_i_Kto_s_r2_gate
- d(r3_i_Kto_s_r3_gate)/dt = (r3_infinity_i_Kto_s_r3_gate - r3_i_Kto_s_r3_gate) / tau_r3_i_Kto_s_r3_gate
- d(r2_i_Kto_t_r2_gate)/dt = (r2_infinity_i_Kto_t_r2_gate - r2_i_Kto_t_r2_gate) / tau_r2_i_Kto_t_r2_gate
- d(r3_i_Kto_t_r3_gate)/dt = (r3_infinity_i_Kto_t_r3_gate - r3_i_Kto_t_r3_gate) / tau_r3_i_Kto_t_r3_gate
- d(F1)/dt = F2 * kam - F1 * kap * Ca_ss^4
- d(F2)/dt = F1 * kap * Ca_ss^4 + F3 * kbm + F4 * kcm - F2 * (kam + kbp * Ca_ss^3 + kcp)
- d(F3)/dt = F2 * kbp * Ca_ss^3 - F3 * kbm
- d(F4)/dt = F2 * kcp - F4 * kcm
- d(CaSRrel)/dt = 1 / (1 + 15 * 0.8 / (0.8 + CaSRrel)^2) * (Jtr - JCaSRrel) / VSRrel
- d(CaSRup)/dt = (JCaSRup - JCaSRleak - Jtr) / (1 * VSRup)
- d(Ca_ss)/dt = 1 / (1 + 0.05 * 0.00238 / (0.00238 + Ca_ss)^2) * ((-(i_CaL_s + i_CaL_t)) / (2 * F * Vd) + 1 * JCaSRrel / Vd - 1 * JCad / Vd)
- d(Ca_i)/dt = 1 / (1 + 0.05 * 0.00238 / (0.00238 + Ca_i)^2) * (((-2) * (i_NaCa_s + i_NaCa_t) + i_Cab_s + i_Cab_t + i_pCa_s + i_pCa_t) / ((-2) * F * Vmyo) + 1 * (JCad + JCaSRleak - JCaSRup) / Vmyo - dBTRH * 0.14 - dBTRL * 0.07)
- d(BTRH)/dt = dBTRH
- d(BTRL)/dt = dBTRL
- d(Na_i)/dt = (-(i_Na_s + i_Na_t + i_Naps_s + i_Naps_t + i_nsNa_s + i_nsNa_t + i_Nab_s + i_Nab_t + 3 * i_NaCa_s + 3 * i_NaCa_t + 3 * i_NaK_s + 3 * i_NaK_t)) / (F * Vmyo)
- d(K_i)/dt = (-((-0) * i_Kext + i_Ks_s + i_Ks_t + i_Kr_s + i_Kr_t + i_K1_s + i_K1_t + i_Kp_s + i_Kp_t + i_KL_s + i_KL_t + i_KNa_s + i_KNa_t + i_nsK_s + i_nsK_t - 2 * i_NaK_s - 2 * i_NaK_t + i_KATP_s + i_KATP_t + i_Kto_s + i_Kto_t)) / (F * Vmyo)
- d(Na_t)/dt = ((i_Na_t + i_Naps_t + i_nsNa_t + i_Nab_t + 3 * i_NaCa_t + 3 * i_NaK_t) / F - 1 * JteNa) / Vt
- d(Ca_t)/dt = (((-2) * i_NaCa_t + i_CaL_t + i_Cab_t + i_pCa_t) / (2 * F) - 1 * JteCa) / Vt
- d(K_t)/dt = ((i_Ks_t + i_Kr_t + i_K1_t + i_Kp_t + i_KNa_t + i_KL_t + i_nsK_t - 2 * i_NaK_t + i_KATP_t + i_Kto_t) / F - 1 * JteK) / Vt
- d(Vm_s)/dt = 1000 * (i_Kext + i_circ - i_Na_s - i_Naps_s - i_CaL_s - i_KL_s - i_Ks_s - i_Kr_s - i_K1_s - i_Kp_s - i_KNa_s - i_KATP_s - i_nsNa_s - i_nsK_s - i_Nab_s - i_Cab_s - i_NaCa_s - i_NaK_s - i_pCa_s - i_Kto_s) / Cms
- d(Vm_t)/dt = 1000 * (-i_circ - i_Na_t - i_Naps_t - i_CaL_t - i_KL_t - i_Ks_t - i_Kr_t - i_K1_t - i_Kp_t - i_KNa_t - i_KATP_t - i_nsNa_t - i_nsK_t - i_Nab_t - i_Cab_t - i_NaCa_t - i_NaK_t - i_pCa_t - i_Kto_t) / Cmt
- Sms = 2 * 3.14159 * rc^2 + 2 * 3.14159 * rc * Lc
- Vc = 3.14159 * rc^2 * Lc
- Vmyo = Vc * 0.68
- VSRup = Vc * 0.055
- VSRrel = Vc * 0.00316
- Vd = Vc * 0.68 * 6e-05
- pt = ptcm * 2 * 3.14159 * rc * Lc
- Smt = 2 * 3.14159 * rt * Lt * pt
- Vt = 3.14159 * rt^2 * Lt * pt
- Cmt = Smt * 1
- Cms = Sms * 1
- Rst = Rot * Lt / 2 / (3.14159 * rt^2 * pt)
- i_circ = 1000 * (Vm_t / Rst - Vm_s / Rst)
- g_Na_s = g_Na * (Sms + Smt) * (1 - fNat)
- g_Na_t = g_Na * (Sms + Smt) * fNat
- g_Naps_s = g_Naps * (Sms + Smt) * (1 - fNapst)
- g_Naps_t = g_Naps * (Sms + Smt) * fNapst
- q_Ks_s = q_Ks * (Sms + Smt) * (1 - fKst)
- q_Ks_t = q_Ks * (Sms + Smt) * fKst
- q_Kr_s = q_Kr * (Sms + Smt) * (1 - fKrt)
- q_Kr_t = q_Kr * (Sms + Smt) * fKrt
- g_K1_s = g_K1 * (Sms + Smt) * (1 - fK1t)
- g_K1_t = g_K1 * (Sms + Smt) * fK1t
- g_Kp_s = g_Kp * (Sms + Smt) * (1 - fKpt)
- g_Kp_t = g_Kp * (Sms + Smt) * fKpt
- g_Kto_s = g_Kto * (Sms + Smt) * (1 - fKtot)
- g_Kto_t = g_Kto * (Sms + Smt) * fKtot
- g_KNa_s = g_KNa * (Sms + Smt) * (1 - fKNat)
- g_KNa_t = g_KNa * (Sms + Smt) * fKNat
- g_Nab_s = g_Nab * (Sms + Smt) * (1 - fNabt)
- g_Nab_t = g_Nab * (Sms + Smt) * fNabt
- g_Cab_s = g_Cab * (Sms + Smt) * (1 - fCabt)
- g_Cab_t = g_Cab * (Sms + Smt) * fCabt
- g_KATP_s = g_KATP * (Sms + Smt) * (1 - fKATPt)
- g_KATP_t = g_KATP * (Sms + Smt) * fKATPt
- P_CaL_s = P_CaL * (Sms + Smt) * (1 - fCaLt)
- P_CaL_t = P_CaL * (Sms + Smt) * fCaLt
- P_KL_s = P_KL * (Sms + Smt) * (1 - fCaLt)
- P_KL_t = P_KL * (Sms + Smt) * fCaLt
- P_nsNa_s = P_nsNa * (Sms + Smt) * (1 - fnsNat)
- P_nsNa_t = P_nsNa * (Sms + Smt) * fnsNat
- P_nsK_s = P_nsK * (Sms + Smt) * (1 - fnsKt)
- P_nsK_t = P_nsK * (Sms + Smt) * fnsKt
- i_NaCa_max_s = i_NaCa_max * (Sms + Smt) * (1 - fNaCat)
- i_NaCa_max_t = i_NaCa_max * (Sms + Smt) * fNaCat
- i_NaK_max_s = i_NaK_max * (Sms + Smt) * (1 - fNaKt)
- i_NaK_max_t = i_NaK_max * (Sms + Smt) * fNaKt
- i_pCa_max_s = i_pCa_max * (Sms + Smt) * (1 - fpCat)
- i_pCa_max_t = i_pCa_max * (Sms + Smt) * fpCat
- i_Kext = {45 * (Sms + Smt) if time - floor(time / stim_Period) * stim_Period >= 0 and time - floor(time / stim_Period) * stim_Period <= 0.001; otherwise 0}
- E_Na_s = ln(Na_e / Na_i) * R * T / F
- i_Na_s = g_Na_s * m_i_Na_s_m_gate^3 * h_i_Na_s_h_gate * (Vm_s - 1 * ln((Na_e + 0.12 * K_e) / (Na_i + 0.12 * K_i)) * R * T / F)
- m_infinity_i_Na_s_m_gate = 1 / (1 + exp((Vm_s + 52.2 - 9) / (-7.4)))
- tau_m_i_Na_s_m_gate = (0.001 / (101.6 * exp(Vm_s * 0.1135) + 0.02268 * exp((-0.0717) * Vm_s)) + 0.0001) / 4.83
- h_infinity_i_Na_s_h_gate = 1 / (1 + exp((Vm_s + 85.6 - 9) / 5.5))
- tau_h_i_Na_s_h_gate = (0.001 / (1.1381e-06 * exp((-0.1017) * Vm_s) + 6.537 * exp(Vm_s * 0.08016)) + 0.0005) / 4.83
- E_Na_t = ln(Na_t / Na_i) * R * T / F
- i_Na_t = g_Na_t * m_i_Na_t_m_gate^3 * h_i_Na_t_h_gate * (Vm_t - 1 * ln((Na_t + 0.12 * K_t) / (Na_i + 0.12 * K_i)) * R * T / F)
- m_infinity_i_Na_t_m_gate = 1 / (1 + exp((Vm_t + 52.2 - 9) / (-7.4)))
- tau_m_i_Na_t_m_gate = (0.001 / (101.6 * exp(Vm_t * 0.1135) + 0.02268 * exp((-0.0717) * Vm_t)) + 0.0001) / 4.83
- h_infinity_i_Na_t_h_gate = 1 / (1 + exp((Vm_t + 85.6 - 9) / 5.5))
- tau_h_i_Na_t_h_gate = (0.001 / (1.1381e-06 * exp((-0.1017) * Vm_t) + 6.537 * exp(Vm_t * 0.08016)) + 0.0005) / 4.83
- i_Naps_s = g_Naps_s / (1 + exp((-(54 + Vm_s)) / 8)) * (Vm_s - 1 * ln((Na_e + 0.12 * K_e) / (Na_i + 0.12 * K_i)) * R * T / F)
- i_Naps_t = g_Naps_t / (1 + exp((-(54 + Vm_t)) / 8)) * (Vm_t - 1 * ln((Na_t + 0.12 * K_t) / (Na_i + 0.12 * K_i)) * R * T / F)
- i_CaL_s = 1 * P_CaL_s * 4 * (Co + Ccao) * y_i_CaL_s_y_gate * Vm_s * F^2 / (R * T) * (0.001 * exp(2 * Vm_s * F / (R * T)) - 0.341 * Ca_e) / (exp(2 * Vm_s * F / (R * T)) - 1)
- i_KL_s = 1 * P_KL_s / (1 - (i_CaL_s + i_CaL_t) / (0.458 * (Sms + Smt))) * (Co + Ccao) * y_i_CaL_s_y_gate * Vm_s * F^2 / (R * T) * (K_i * exp(Vm_s * F / (R * T)) - K_e) / (exp(Vm_s * F / (R * T)) - 1)
- alfas = 400 * exp((Vm_s + 12) / 10)
- betas = 50 * exp((-(Vm_s + 12)) / 13)
- gama_i_CaL_s = 187.5 * Ca_ss
- alfa2s = alfas * a_i_CaL_s
- beta2s = betas / b_i_CaL_s
- y_infinity_i_CaL_s_y_gate = 1 / (1 + exp((Vm_s + 35) / 6))
- tau_y_i_CaL_s_y_gate = 0.001 / (0.02 + 0.0197 * exp(-((Vm_s + 10) * 0.0337)^2)) + 0.55 / (1 + exp((Vm_s + 40) / 9.5 * 4))
- i_CaL_t = 1 * P_CaL_t * 4 * (TCo + TCcao) * y_i_CaL_t_y_gate * Vm_t * F^2 / (R * T) * (0.001 * exp(2 * Vm_t * F / (R * T)) - 0.341 * Ca_t) / (exp(2 * Vm_t * F / (R * T)) - 1)
- i_KL_t = 1 * P_KL_t / (1 - (i_CaL_s + i_CaL_t) / (0.458 * (Sms + Smt))) * (TCo + TCcao) * y_i_CaL_t_y_gate * Vm_t * F^2 / (R * T) * (K_i * exp(Vm_t * F / (R * T)) - K_t) / (exp(Vm_t * F / (R * T)) - 1)
- gama_i_CaL_t = 187.5 * Ca_ss
- alfat = 400 * exp((Vm_t + 12) / 10)
- betat = 50 * exp((-(Vm_t + 12)) / 13)
- alfa2t = alfat * a_i_CaL_t
- beta2t = betat / b_i_CaL_t
- y_infinity_i_CaL_t_y_gate = 1 / (1 + exp((Vm_t + 35) / 6))
- tau_y_i_CaL_t_y_gate = 0.001 / (0.02 + 0.0197 * exp(-((Vm_t + 10) * 0.0337)^2)) + 0.55 / (1 + exp((Vm_t + 40) / 9.5 * 4))
- i_Kr_s = q_Kr_s * 0.02614 * sqrt(K_e / 5.4) * xr_i_Kr_s_xr_gate * xri_i_Kr_s_xri_gate * (Vm_s - E_Kr_s)
- E_Kr_s = ln(K_e / K_i) * R * T / F
- xr_infinity_i_Kr_s_xr_gate = 1 / (1 + exp((-(Vm_s + 21.5)) / 7.5))
- tau_xr_i_Kr_s_xr_gate = 0.001 / (0.00138 * (Vm_s + 14.2) / (1 - exp((-0.123) * (Vm_s + 14.2))) + 0.00061 * (Vm_s + 38.9) / (exp(0.145 * (Vm_s + 38.9)) - 1))
- xri_i_Kr_s_xri_gate = 1 / (1 + exp((Vm_s + 9) / 22.4))
- i_Kr_t = q_Kr_t * 0.02614 * sqrt(K_t / 5.4) * xr_i_Kr_t_xr_gate * xri_i_Kr_t_xri_gate * (Vm_t - E_Kr_t)
- E_Kr_t = ln(K_t / K_i) * R * T / F
- xr_infinity_i_Kr_t_xr_gate = 1 / (1 + exp((-(Vm_t + 21.5)) / 7.5))
- tau_xr_i_Kr_t_xr_gate = 0.001 / (0.00138 * (Vm_t + 14.2) / (1 - exp((-0.123) * (Vm_t + 14.2))) + 0.00061 * (Vm_t + 38.9) / (exp(0.145 * (Vm_t + 38.9)) - 1))
- xri_i_Kr_t_xri_gate = 1 / (1 + exp((Vm_t + 9) / 22.4))
- i_Ks_s = q_Ks_s * (0.2308 + 0.7692 / (1 + exp((-log10(1 * Ca_i) - 4.2) / 0.6))) * xs_i_Ks_s_xs_gate^2 * (Vm_s - E_Ks_s)
- E_Ks_s = ln((K_e + PRNaK_i_Ks_s * Na_e) / (K_i + PRNaK_i_Ks_s * Na_i)) * R * T / F
- xs_infinity_i_Ks_s_xs_gate = 1 / (1 + exp((-(Vm_s - 1.5)) / 16.7))
- tau_xs_i_Ks_s_xs_gate = 0.001 / (7.19e-05 * (Vm_s + 30) / (1 - exp((-0.148) * (Vm_s + 30))) + 0.000131 * (Vm_s + 30) / (exp(0.0687 * (Vm_s + 30)) - 1))
- i_Ks_t = q_Ks_t * (0.2308 + 0.7692 / (1 + exp((-log10(1 * Ca_i) - 4.2) / 0.6))) * xs_i_Ks_t_xs_gate^2 * (Vm_t - E_Ks_t)
- E_Ks_t = ln((K_t + PRNaK_i_Ks_t * Na_t) / (K_i + PRNaK_i_Ks_t * Na_i)) * R * T / F
- xs_infinity_i_Ks_t_xs_gate = 1 / (1 + exp((-(Vm_t - 1.5)) / 16.7))
- tau_xs_i_Ks_t_xs_gate = 0.001 / (7.19e-05 * (Vm_t + 30) / (1 - exp((-0.148) * (Vm_t + 30))) + 0.000131 * (Vm_t + 30) / (exp(0.0687 * (Vm_t + 30)) - 1))
- i_K1_s = g_K1_s * sqrt(K_e / 5.4) * aK1s / (aK1s + bK1s) * (Vm_s - E_K1_s)
- E_K1_s = E_Kr_s
- aK1s = 1020 / (1 + exp(0.2385 * (Vm_s - E_K1_s - 59.215)))
- bK1s = 1000 * (0.49124 * exp(0.08032 * (Vm_s - E_K1_s + 5.476)) + exp(0.06175 * (Vm_s - E_K1_s - 594.31))) / (1 + exp((-0.5143) * (Vm_s - E_K1_s + 4.753)))
- i_K1_t = g_K1_t * sqrt(K_t / 5.4) * aK1t / (aK1t + bK1t) * (Vm_t - E_K1_t)
- E_K1_t = E_Kr_t
- aK1t = 1020 / (1 + exp(0.2385 * (Vm_t - E_K1_t - 59.215)))
- bK1t = 1000 * (0.49124 * exp(0.08032 * (Vm_t - E_K1_t + 5.476)) + exp(0.06175 * (Vm_t - E_K1_t - 594.31))) / (1 + exp((-0.5143) * (Vm_t - E_K1_t + 4.753)))
- i_Kp_s = g_Kp_s * kps * (Vm_s - E_Kp_s)
- E_Kp_s = E_Kr_s
- kps = 1 / (1 + exp((20 - Vm_s) / 5))
- i_Kp_t = g_Kp_t * kpt * (Vm_t - E_Kp_t)
- E_Kp_t = E_Kr_t
- kpt = 1 / (1 + exp((20 - Vm_t) / 5))
- i_Kto_s = g_Kto_s / ((1 + exp((Vm_s + 57.53) / (-5.863))) * (1 + exp((Vm_s - 45.8) / 25.87))) * (r2_i_Kto_s_r2_gate * fr2_i_Kto_s + r3_i_Kto_s_r3_gate * (1 - fr2_i_Kto_s)) * (Vm_s - E_Kto_s)
- E_Kto_s = E_Kr_s
- r2_infinity_i_Kto_s_r2_gate = 1.006 / (1 + exp((Vm_s + 36.69 + 10) / 12.43))
- r3_infinity_i_Kto_s_r3_gate = r2_infinity_i_Kto_s_r2_gate
- i_Kto_t = g_Kto_t / ((1 + exp((Vm_t + 57.53) / (-5.863))) * (1 + exp((Vm_t - 45.8) / 25.87))) * (r2_i_Kto_t_r2_gate * fr2_i_Kto_t + r3_i_Kto_t_r3_gate * (1 - fr2_i_Kto_t)) * (Vm_t - E_Kto_t)
- E_Kto_t = E_Kr_t
- r2_infinity_i_Kto_t_r2_gate = 1.006 / (1 + exp((Vm_t + 36.69 + 10) / 12.43))
- r3_infinity_i_Kto_t_r3_gate = r2_infinity_i_Kto_t_r2_gate
- i_KNa_s = g_KNa_s * (0.8 - 0.65 / (1 + exp((Vm_s + 125) / 15))) * 0.85 / (1 + (66 / Na_i)^2.8) * (Vm_s - E_KNa_s)
- E_KNa_s = E_Kr_s
- i_KNa_t = g_KNa_t * (0.8 - 0.65 / (1 + exp((Vm_t + 125) / 15))) * 0.85 / (1 + (66 / Na_i)^2.8) * (Vm_t - E_KNa_t)
- E_KNa_t = E_Kr_t
- i_nsNa_s = 1 * P_nsNa_s * Vm_s * F^2 / (R * T) * (0.75 * Na_i * exp(Vm_s * F / (R * T)) - 0.75 * Na_e) / (exp(Vm_s * F / (R * T)) - 1) / (1 + (0.0025 / Ca_i)^3)
- i_nsNa_t = 1 * P_nsNa_t * Vm_t * F^2 / (R * T) * (0.75 * Na_i * exp(Vm_t * F / (R * T)) - 0.75 * Na_t) / (exp(Vm_t * F / (R * T)) - 1) / (1 + (0.0025 / Ca_i)^3)
- i_nsK_s = 1 * P_nsK_s * Vm_s * F^2 / (R * T) * (0.75 * K_i * exp(Vm_s * F / (R * T)) - 0.75 * K_e) / (exp(Vm_s * F / (R * T)) - 1) / (1 + (0.0025 / Ca_i)^3)
- i_nsK_t = 1 * P_nsK_t * Vm_t * F^2 / (R * T) * (0.75 * K_i * exp(Vm_t * F / (R * T)) - 0.75 * K_t) / (exp(Vm_t * F / (R * T)) - 1) / (1 + (0.0025 / Ca_i)^3)
- i_Nab_s = g_Nab_s * (Vm_s - E_Na_s)
- i_Nab_t = g_Nab_t * (Vm_t - E_Na_t)
- i_Cab_s = g_Cab_s * (Vm_s - E_Ca_s)
- E_Ca_s = ln(Ca_e / Ca_i) * R * T / (2 * F)
- i_Cab_t = g_Cab_t * (Vm_t - E_Ca_t)
- E_Ca_t = ln(Ca_t / Ca_i) * R * T / (2 * F)
- i_NaCa_s = i_NaCa_max_s * exp((-0.85) * Vm_s * F / (R * T)) * (exp(Vm_s * F / (R * T)) * Na_i^3 * Ca_e - Na_e^3 * Ca_i) / (1 + 0.0001 * exp((-0.85) * Vm_s * F / (R * T)) * (exp(Vm_s * F / (R * T)) * Na_i^3 * Ca_e + Na_e^3 * Ca_i))
- i_NaCa_t = i_NaCa_max_t * exp((-0.85) * Vm_t * F / (R * T)) * (exp(Vm_t * F / (R * T)) * Na_i^3 * Ca_t - Na_t^3 * Ca_i) / (1 + 0.0001 * exp((-0.85) * Vm_t * F / (R * T)) * (exp(Vm_t * F / (R * T)) * Na_i^3 * Ca_t + Na_t^3 * Ca_i))
- i_NaK_s = i_NaK_max_s / (1 + 0.1245 * exp((-0.1) * Vm_s * F / (R * T)) + 0.0365 * 1 / 7 * (exp(Na_e / 67.3) - 1) * exp((-Vm_s) * F / (R * T))) * 1 / (1 + (10 / Na_i)^1.5) * K_e / (K_e + 1.5)
- i_NaK_t = i_NaK_max_t / (1 + 0.1245 * exp((-0.1) * Vm_t * F / (R * T)) + 0.0365 * 1 / 7 * (exp(Na_t / 67.3) - 1) * exp((-Vm_t) * F / (R * T))) * 1 / (1 + (10 / Na_i)^1.5) * K_t / (K_t + 1.5)
- i_pCa_s = i_pCa_max_s * Ca_i / (0.0005 + Ca_i)
- i_pCa_t = i_pCa_max_t * Ca_i / (0.0005 + Ca_i)
- i_KATP_s = g_KATP_s * 1 / (1 + (ATP_i / 0.114)^2) * (K_e / 4)^0.24 * (Vm_s - E_KATP_s)
- E_KATP_s = E_Kr_s
- i_KATP_t = g_KATP_t * 1 / (1 + (ATP_i / 0.114)^2) * (K_t / 4)^0.24 * (Vm_t - E_KATP_t)
- E_KATP_t = E_Kr_t
- JteNa = 1 * Vt / tau_Na * (Na_t - Na_e)
- JteCa = 1 * Vt / tau_Ca * (Ca_t - Ca_e)
- JteK = 1 * Vt / tau_K * (K_t - K_e)
- JCaSRup = 1 * 1000 * Vmyo * 0.0018 * Ca_i^2 / (Ca_i^2 + 0.0005^2)
- JCaSRleak = 1250 * Vmyo * 5.8e-05 * (CaSRup - Ca_i)
- Jtr = 1 * VSRrel / tau_tr * (CaSRup - CaSRrel)
- JCaSRrel = 1800 * VSRrel * (F2 + F3) * (CaSRrel - Ca_ss)
- kap = 3 * 1.215e+13
- kbp = 4.05e+09
- JCad = 1 * (Ca_ss - Ca_i) * Vmyo / tau_d
- dBTRH = 20000 * Ca_i * (1 - BTRH) - 0.07 * BTRH
- dBTRL = 40000 * Ca_i * (1 - BTRL) - BTRL * 40

Parameters
R = 8310 joule per kilomole kelvin; T = 310 kelvin; F = 96500 coulomb per mole; Na_e = 140 millimolar; Ca_e = 1.8 millimolar; K_e = 5.4 millimolar; ATP_i = 6.8 millimolar; Rot = 83.33 ohm cm; rt = 1.4815e-05 cm; Lt = 0.000593 cm; rc = 0.000593 cm; Lc = 0.013 cm
ptcm = 2.10289e+07 per cm2; g_Na = 30 milliS per cm2; fNat = 0.64; g_Naps = 0.0053 milliS per cm2; fNapst = 0.526; q_Kr = 0.8 milliS per cm2; fKrt = 0.526; q_Ks = 0.1975 milliS per cm2; fKst = 0.526; g_Kp = 0.006 milliS per cm2; fKpt = 0.526; g_Kto = 0 milliS per cm2
fKtot = 0.526; g_K1 = 0.75 milliS per cm2; fK1t = 0.8; g_KNa = 0.12848 milliS per cm2; fKNat = 0.526; g_KATP = 1 milliS per cm2; fKATPt = 0.526; g_Nab = 0.00075 milliS per cm2; fNabt = 0.526; g_Cab = 0.0021 milliS per cm2; fCabt = 0.526; P_CaL = 0.0048 litre per second cm2
fCaLt = 0.64; P_KL = 4.8e-06 litre per second cm2; P_nsNa = 1.75e-07 litre per second cm2; fnsNat = 0.526; P_nsK = 1.75e-07 litre per second cm2; fnsKt = 0.526; i_NaCa_max = 0.00025 microA per cm2; fNaCat = 0.526; i_NaK_max = 1.5 microA per cm2; fNaKt = 0.526; i_pCa_max = 1.15 microA per cm2; fpCat = 0.2
stim_Period = 1 second; m_i_Na_s_m_gate (m) = 0.00341305; time_i_Na_s_m_gate (time) second; h_i_Na_s_h_gate (h) = 0.827; time_i_Na_s_h_gate (time) second; m_i_Na_t_m_gate (m) = 0.00341295; time_i_Na_t_m_gate (time) second; h_i_Na_t_h_gate (h) = 0.827006; time_i_Na_t_h_gate (time) second; omega_i_CaL_s (omega) = 10 per second; a_i_CaL_s (a) = 2; b_i_CaL_s (b) = 2
f_i_CaL_s (f) = 300 per second; g_i_CaL_s (g) = 2000 per second; f2_i_CaL_s (f2) = 5 per second; g2_i_CaL_s (g2) = 7000 per second; Cst = 0.99798; C1 = 7.57225e-05; C2 = 2.15456e-09; C3 = 2.74632e-14; C4 = -5.75691e-17; Co = -1.34969e-17; Ccast = 0.00191551; Cca1 = 5.81354e-07
Cca2 = 6.61551e-11; Cca3 = 3.34266e-15; Cca4 = 4.66404e-19; Ccao = 3.79866e-22; y_i_CaL_s_y_gate (y) = 0.781349; time_i_CaL_s_y_gate (time) second; omega_i_CaL_t (omega) = 10 per second; a_i_CaL_t (a) = 2; b_i_CaL_t (b) = 2; f_i_CaL_t (f) = 300 per second; g_i_CaL_t (g) = 2000 per second; f2_i_CaL_t (f2) = 5 per second
g2_i_CaL_t (g2) = 7000 per second; TCst = 0.997989; TC1 = 7.57203e-05; TC2 = 2.15442e-09; TC3 = 2.74595e-14; TC4 = -5.73672e-17; TCo = -1.34495e-17; TCcast = 0.00191552; TCca1 = 5.81336e-07; TCca2 = 6.61505e-11; TCca3 = 3.34232e-15; TCca4 = 4.6166e-19
TCcao = 3.75926e-22; y_i_CaL_t_y_gate (y) = 0.781348; xr_i_Kr_s_xr_gate (xr) = 0.000204693; xr_i_Kr_t_xr_gate (xr) = 0.000204693; PRNaK_i_Ks_s (PRNaK) = 0.01833; xs_i_Ks_s_xs_gate (xs) = 0.00613599; PRNaK_i_Ks_t (PRNaK) = 0.01833; xs_i_Ks_t_xs_gate (xs) = 0.00613599; fr2_i_Kto_s (fr2) = 1; r2_i_Kto_s_r2_gate (r2) = 0.96257; tau_r2_i_Kto_s_r2_gate (tau_r2) = 0.02 second; r3_i_Kto_s_r3_gate (r3) = 0.9625
tau_r3_i_Kto_s_r3_gate (tau_r3) = 0.08 second; fr2_i_Kto_t (fr2) = 1; r2_i_Kto_t_r2_gate (r2) = 0.96257; tau_r2_i_Kto_t_r2_gate (tau_r2) = 0.02 second; r3_i_Kto_t_r3_gate (r3) = 0.9625; tau_r3_i_Kto_t_r3_gate (tau_r3) = 0.08 second; tau_Na = 0.2 second; tau_Ca = 0.24 second; tau_K = 0.2 second; tau_tr = 0.03448 second; kam = 576 per second; kbm = 1930 per second
kcp = 18 per second; kcm = 0.8 per second; F1 = 0.805308; F2 = 0.000266392; F3 = 4.94555e-10; F4 = 0.194426; tau_d = 0.003125 second; CaSRrel = 1.03263 millimolar; CaSRup = 1.02003 millimolar; K_t = 5.41403 millimolar; Na_t = 139.932 millimolar; Ca_t = 1.84764 millimolar
K_i = 136.789 millimolar; Na_i = 11.1203 millimolar; Ca_i = 8.8787e-05 millimolar; Ca_ss = 9.5977e-05 millimolar; BTRH = 0.967007 millimolar; BTRL = 0.0817409 millimolar; Vm_s = -85.2078 millivolt; Vm_t = -85.208 millivolt

This is Pasek2008_VentricularCardioMyocyte (BioModels MODEL0406793751).

Publication: PMID 17888503

This a model from the article:
A model of the guinea-pig ventricular cardiac myocyte incorporating a transverse-axial tubular system.
Pásek M, Simurda J, Orchard CH, Christé G. Prog Biophys Mol Biol. 2008 Jan-Apr;96(1-3):258-80. 17888503 ,
Abstract:
A model of the guinea-pig cardiac ventricular myocyte has been developed that includes a representation of the transverse-axial tubular system (TATS), including heterogeneous distribution of ion flux pathways between the surface and tubular membranes. The model reproduces frequency-dependent changes of action potential shape and intracellular ion concentrations and can replicate experimental data showing ion diffusion between the tubular lumen and external solution in guinea-pig myocytes. The model is stable at rest and during activity and returns to rested state after perturbation. Theoretical analysis and model simulations show that, due to tight electrical coupling, tubular and surface membranes behave as a homogeneous whole during voltage and current clamp (maximum difference 0.9 mV at peak tubular INa of -38 nA). However, during action potentials, restricted diffusion and ionic currents in TATS cause depletion of tubular Ca2+ and accumulation of tubular K+ (up to -19.8% and +3.4%, respectively, of bulk extracellular values, at 6 Hz). These changes, in turn, decrease ion fluxes across the TATS membrane and decrease sarcoplasmic reticulum (SR) Ca2+ load. Thus, the TATS plays a potentially important role in modulating the function of guinea-pig ventricular myocyte in physiological conditions.
This model was taken from the CellML repository and automatically converted to SBML.
The original model was: Pásek M, Simurda J, Orchard CH, Christé G. (2008) - version03
The original CellML model was created by:
Lloyd, Catherine, May
The University of Auckland
The Bioengineering Institute